Reactions with no subsystem in Homo sapiens (part 8 of 12)
Subsystem of Bordbar2010_Macrophage_Metabolism (BioModels MODEL1011090001), a genome-scale metabolic model of Homo sapiens. It holds 1826 reactions.

- ((N-acetyl-D-glucosaminyl)2-(alpha-D-mannosyl)2-beta-D-mannosyl-diacetylchitobiosyl)-L-asparagine (protein) + UDP-N-acetyl-D-glucosamine -> H+ + ((N-acetyl-D-glucosaminyl)3-(alpha-D-mannosyl)2-beta-D-mannosyl-diacetylchitobiosyl)-L-asparagine (protein) + UDP C9H11N2O12P2 in the Golgi. Alpha-1,3-mannosyl-glycoprotein 4-beta-N-acetylglucosaminyltransferase, no gene assigned.
- ((N-acetyl-D-glucosaminyl)3-(alpha-D-mannosyl)2-beta-D-mannosyl-diacetylchitobiosyl)-L-asparagine (protein) + UDP-N-acetyl-D-glucosamine -> H+ + ((N-acetyl-D-glucosaminyl)4-(alpha-D-mannosyl)2-beta-D-mannosyl-diacetylchitobiosyl)-L-asparagine (protein) + UDP C9H11N2O12P2 in the Golgi. Alpha-1,6-mannosyl-glycoprotein 6-beta-N-acetylglucosaminyltransferase, no gene assigned.
- ((N-acetyl-D-glucosaminyl)4-(alpha-D-mannosyl)2-beta-D-mannosyl-diacetylchitobiosyl)-L-asparagine (protein) + UDP-N-acetyl-D-glucosamine -> H+ + ((N-acetyl-D-glucosaminyl)5-(alpha-D-mannosyl)2-beta-D-mannosyl-diacetylchitobiosyl)-L-asparagine (protein) + UDP C9H11N2O12P2 in the Golgi. Alpha-1,6-mannosyl-glycoprotein 4-beta-N-acetylglucosaminyltransferase, no gene assigned.
- ((N-acetyl-D-glucosaminyl)2-(alpha-D-mannosyl)2-beta-D-mannosyl-diacetylchitobiosyl)-L-asparagine (protein) + UDP-N-acetyl-D-glucosamine -> H+ + N-Acetyl-beta-D-glucosaminyl-1,2-alpha-D-mannosyl-1,3-(N-acetyl-beta-D-glucosaminyl-1,2-alpha-D-mannosyl-1,6)-(N-acetyl-beta-D-glucosaminyl-1,4)-beta-D-mannosyl-1,4-N-acetyl-beta-D-glucosaminyl-R + UDP C9H11N2O12P2 in the Golgi. Beta-1,4-mannosyl-glycoprotein 4-beta-N-acetylglucosaminyltransferase, no gene assigned.
- H2O + (alpha-D-mannosyl)7-beta-D-mannosyl-diacetylchitobiosyl-L-asparagine, isoform A (protein) -> (alpha-D-mannosyl)6-beta-D-mannosyl-diacetylchitobiosyl-L-asparagine (protein) + D-Mannose in the Golgi. Mannosyl-oligosaccharide 1,2-alpha-mannosidase, Golgi apparatus, no gene assigned.
- H2O + (alpha-D-mannosyl)6-beta-D-mannosyl-diacetylchitobiosyl-L-asparagine (protein) -> (alpha-D-mannosyl)5-beta-D-mannosyl-diacetylchitobiosyl-L-asparagine (protein) + D-Mannose in the Golgi. Mannosyl-oligosaccharide 1,2-alpha-mannosidase, Golgi apparatus, no gene assigned.
- (alpha-D-Glucosyl)2-(alpha-D-mannosyl)8-beta-D-mannosyl-diacetylchitobiosyl-L-asparagine (protein) + H2O -> (2)[glucose-1,3]-mannose oligosaccharide + (alpha-D-mannosyl)7-beta-D-mannosyl-diacetylchitobiosyl-L-asparagine, isoform A (protein) in the Golgi. Endomannosidase (glc2man-producing), Golgi apparatus, no gene assigned.
- (alpha-D-Glucosyl)3-(alpha-D-mannosyl)8-beta-D-mannosyl-diacetylchitobiosyl-L-asparagine (protein) + H2O -> Glucose-1,2-(2)[glucose-1,3]-mannose oligosaccharide + (alpha-D-mannosyl)7-beta-D-mannosyl-diacetylchitobiosyl-L-asparagine, isoform A (protein) in the Golgi. Endomannosidase (glc3man-producing), Golgi apparatus, no gene assigned.
- Glucosyl-(alpha-D-mannosyl)7-beta-D-mannosyl-diacetylchitobiosyl-L-asparagine, isoform C (protein) + H2O -> Glucose-1,3-mannose oligosaccharide + (alpha-D-mannosyl)6-beta-D-mannosyl-diacetylchitobiosyl-L-asparagine (protein) in the Golgi. Endomannosidase (m6masnC-producing), Golgi apparatus, no gene assigned.
- Glucosyl-(alpha-D-mannosyl)7-beta-D-mannosyl-diacetylchitobiosyl-L-asparagine, isoform B (protein) + H2O -> Glucose-1,3-mannose oligosaccharide + (alpha-D-mannosyl)6-beta-D-mannosyl-diacetylchitobiosyl-L-asparagine (protein) in the Golgi. Endomannosidase (m6masnB2-producing), Golgi apparatus, no gene assigned.
- H2O + (alpha-D-mannosyl)6-beta-D-mannosyl-diacetylchitobiosyl-L-asparagine (protein) -> (alpha-D-mannosyl)5-beta-D-mannosyl-diacetylchitobiosyl-L-asparagine (protein) + D-Mannose in the Golgi. Mannosyl-oligosaccharide 1,2-alpha-mannosidase, Golgi apparatus, no gene assigned.
- H2O + (alpha-D-mannosyl)5-beta-D-mannosyl-diacetylchitobiosyl-L-asparagine (protein) -> (alpha-D-mannosyl)4-beta-D-mannosyl-diacetylchitobiosyl-L-asparagine (protein) + D-Mannose in the Golgi. Mannosyl-oligosaccharide 1,2-alpha-mannosidase, Golgi apparatus, no gene assigned.
- H2O + (alpha-D-mannosyl)6-beta-D-mannosyl-diacetylchitobiosyl-L-asparagine (protein) -> (alpha-D-mannosyl)5-beta-D-mannosyl-diacetylchitobiosyl-L-asparagine (protein) + D-Mannose in the Golgi. Mannosyl-oligosaccharide 1,2-alpha-mannosidase, Golgi apparatus, no gene assigned.
- H2O + (alpha-D-mannosyl)5-beta-D-mannosyl-diacetylchitobiosyl-L-asparagine (protein) -> (alpha-D-mannosyl)4-beta-D-mannosyl-diacetylchitobiosyl-L-asparagine (protein) + D-Mannose in the Golgi. Mannosyl-oligosaccharide 1,2-alpha-mannosidase, Golgi apparatus, no gene assigned.
- Glucosyl-(alpha-D-mannosyl)6-beta-D-mannosyl-diacetylchitobiosyl-L-asparagine (protein) + H2O -> Glucose-1,3-mannose oligosaccharide + (alpha-D-mannosyl)5-beta-D-mannosyl-diacetylchitobiosyl-L-asparagine (protein) in the Golgi. Endomannosidase (m5masnB1-producing), Golgi apparatus, no gene assigned.
- Ethanol + H+ + NADPH + O2 -> Acetaldehyde + 2 H2O + NADP+ in the cytoplasm. Ethanol monooxygenase, no gene assigned.
- ATP C10H12N5O13P3 + CoA + Tetradecanoate (n-C14:0) -> AMP C10H12N5O7P + Diphosphate + Tetradecanoyl-CoA (n-C14:0CoA) in the cytoplasm. FACOAL140i, no gene assigned.
- ATP C10H12N5O13P3 + CoA + Pentadecanoate C150 C15H29O2 <-> AMP C10H12N5O7P + Diphosphate + Pentadecanoyl Coenzyme A in the cytoplasm. Fatty-acid--CoA ligase, no gene assigned.
- ATP C10H12N5O13P3 + CoA + Heptadecanoate C170 C17H33O2 <-> AMP C10H12N5O7P + Heptadecanoyl coa + Diphosphate in the cytoplasm. Fatty-acid--CoA ligase, no gene assigned.
- ATP C10H12N5O13P3 + CoA + Octadecanoate (n-C18:0) -> AMP C10H12N5O7P + Diphosphate + Stearoyl-CoA (n-C18:0CoA) in the cytoplasm. FACOAL180i, no gene assigned.
- ATP C10H12N5O13P3 + CoA + Octadecenoate (n-C18:1) -> AMP C10H12N5O7P + Octadecenoyl-CoA (n-C18:1CoA) + Diphosphate in the cytoplasm. FACOAL181i, no gene assigned.
- ATP C10H12N5O13P3 + CoA + Linoleic acid (all cis C18:2) n-6 <-> AMP C10H12N5O7P + Linoleic coenzyme A + Diphosphate in the cytoplasm. Linoleic acid:CoA ligase (AMP-forming) (EC 6.2.1.3), no gene assigned.
- H+ + Linoleic coenzyme A + NADH + O2 -> 2 H2O + Gamma-linolenoyl-CoA + NAD+ in the cytoplasm. Linoleoyl-CoA, hydrogen-donor:oxygen oxidoreductase, no gene assigned.
- ATP C10H12N5O13P3 + CoA + Gamma-linolenic acid <-> AMP C10H12N5O7P + Gamma-linolenoyl-CoA + Diphosphate in the cytoplasm. Gamma-Linolenic acid:CoA ligase (AMP-forming), no gene assigned.
- ATP C10H12N5O13P3 + CoA + Alpha-Linolenic acid, C18:3, n-3 <-> AMP C10H12N5O7P + Alpha-Linolenoyl-CoA + Diphosphate in the cytoplasm. Alpha-Linolenic acid:CoA ligase (AMP-forming) (EC 6.2.1.3), no gene assigned.
- H+ + Alpha-Linolenoyl-CoA + NADH + O2 -> 2 H2O + NAD+ + Stearidonyl coenzyme A in the cytoplasm. Fatty acyl-CoA desaturase (n-C18:2CoA -> n-C18:3CoA), no gene assigned.
- ATP C10H12N5O13P3 + CoA + Stearidonic acid C18:4, n-3 <-> AMP C10H12N5O7P + Diphosphate + Stearidonyl coenzyme A in the cytoplasm. Fatty-acid--CoA ligase, no gene assigned.
- Arachidic acid + ATP C10H12N5O13P3 + CoA <-> AMP C10H12N5O7P + Arachidyl coenzyme A + Diphosphate in the cytoplasm. Fatty-acid--CoA ligase, no gene assigned.
- Arachidyl coenzyme A -> 1.25 R group 2 Coenzyme A homo sapiens in the cytoplasm. R group artificial flux, no gene assigned.
- R group 2 Coenzyme A homo sapiens -> Rtotalcoa c in the cytoplasm. R total flux, no gene assigned.
- R group 2 Coenzyme A homo sapiens + R group 4 Coenzyme A homo sapiens -> 2 Rtotal2coa c in the cytoplasm. R total flux 2 position, no gene assigned.
- R group 2 Coenzyme A homo sapiens + Chsterol c -> CoA + Cholesterol ester in the cytoplasm. Sterol O-acyltransferase (acyl-Coenzyme A: cholesterol acyltransferase) 1, no gene assigned.
- ATP C10H12N5O13P3 + CoA + Dihomo-gamma-linolenic acid (n-6) <-> AMP C10H12N5O7P + Dihomo-gamma-linolenyl coenzyme A + Diphosphate in the cytoplasm. Fatty-acid--CoA ligase, no gene assigned.
- Dihomo-gamma-linolenyl coenzyme A + H+ + NADH + O2 -> C20:4-CoA + 2 H2O + NAD+ in the cytoplasm. Fatty acyl-CoA desaturase (n-C20:3CoA -> n-C20:4CoA), no gene assigned.
- Arachidonic acid + ATP C10H12N5O13P3 + CoA <-> AMP C10H12N5O7P + C20:4-CoA + Diphosphate in the cytoplasm. Fatty-acid--CoA ligase (EC 6.2.1.15), no gene assigned.
- ATP C10H12N5O13P3 + CoA + Eicosatetranoic acid <-> AMP C10H12N5O7P + Eicosatetranoyl coenzyme A + Diphosphate in the cytoplasm. Fatty-acid--CoA ligase, no gene assigned.
- Eicosatetranoyl coenzyme A + H+ + NADH + O2 -> 2 H2O + NAD+ + Timnodonyl coenzyme A in the cytoplasm. Fatty acyl-CoA desaturase (n-C20:4CoA -> n-C20:5CoA), no gene assigned.
- ATP C10H12N5O13P3 + CoA + Timnodonic acid C20:5, n-3 <-> AMP C10H12N5O7P + Diphosphate + Timnodonyl coenzyme A in the cytoplasm. Fatty-acid--CoA ligase, no gene assigned.
- Arachidonic acid + ATP C10H12N5O13P3 + CoA -> AMP C10H12N5O7P + C20:4-CoA + Diphosphate in the cytoplasm. FACOAL204i, no gene assigned.
- ATP C10H12N5O13P3 + CoA + Phytanic acid <-> AMP C10H12N5O7P + Phytanoyl-CoA(4-) + Diphosphate in the cytoplasm. Fatty-acid--CoA ligase (EC 6.2.1.24), no gene assigned.
- Adrenic acid + ATP C10H12N5O13P3 + CoA <-> Adrenyl coenzyme A + AMP C10H12N5O7P + Diphosphate in the cytoplasm. Fatty-acid--CoA ligase, no gene assigned.
- ATP C10H12N5O13P3 + CoA + Docosa-4,7,10,13,16-pentaenoic acid (n-6) <-> AMP C10H12N5O7P + Docosa-4,7,10,13,16-pentaenoyl coenzyme A + Diphosphate in the cytoplasm. Fatty-acid--CoA ligase, no gene assigned.
- ATP C10H12N5O13P3 + Clupanodonic acid + CoA <-> AMP C10H12N5O7P + Clupanodonyl CoA + Diphosphate in the cytoplasm. Fatty-acid--CoA ligase, no gene assigned.
- ATP C10H12N5O13P3 + CoA + Cervonic acid, C22:6 n-3 <-> AMP C10H12N5O7P + Cervonyl coenzyme A + Diphosphate in the cytoplasm. Fatty-acid--CoA ligase, no gene assigned.
- ATP C10H12N5O13P3 + CoA + Cervonic acid, C22:6 n-3 -> AMP C10H12N5O7P + Cervonyl coenzyme A + Diphosphate in the cytoplasm. FACOAL226i, no gene assigned.
- ATP C10H12N5O13P3 + CoA + Lignoceric acid <-> AMP C10H12N5O7P + Lignocericyl coenzyme A + Diphosphate in the cytoplasm. Fatty-acid--CoA ligase, no gene assigned.
- ATP C10H12N5O13P3 + CoA + Nervonic acid <-> AMP C10H12N5O7P + Nervonyl coenzyme A + Diphosphate in the cytoplasm. Fatty-acid--CoA ligase, no gene assigned.
- ATP C10H12N5O13P3 + CoA + Tetracosatetraenoic acid n-6 <-> AMP C10H12N5O7P + Diphosphate + Tetracosatetraenoyl coenzyme A in the cytoplasm. Fatty-acid--CoA ligase, no gene assigned.
- ATP C10H12N5O13P3 + CoA + Tetracosapentaenoic acid, n-6 <-> AMP C10H12N5O7P + Diphosphate + Tetracosapentaenoyl coenzyme A, n-6 in the cytoplasm. Fatty-acid--CoA ligase, no gene assigned.
- ATP C10H12N5O13P3 + CoA + Tetracosapentaenoic acid, n-3 <-> AMP C10H12N5O7P + Diphosphate + Tetracosapentaenoyl coenzyme A, n-3 in the cytoplasm. Fatty-acid--CoA ligase, no gene assigned.
- H+ + NADH + O2 + Tetracosapentaenoyl coenzyme A, n-3 -> 2 H2O + NAD+ + Tetracosahexaenoyl coenzyme A in the cytoplasm. Fatty acyl-CoA desaturase (n-C24:5CoA -> n-C24:6CoA), no gene assigned.
- ATP C10H12N5O13P3 + CoA + Tetracosahexaenoic acid, n-3 <-> AMP C10H12N5O7P + Diphosphate + Tetracosahexaenoyl coenzyme A in the cytoplasm. Fatty-acid--CoA ligase, no gene assigned.
- ATP C10H12N5O13P3 + CoA + Hexacosanoate n C260 C26H51O2 <-> AMP C10H12N5O7P + Hexacosanoyl CoA n C260CoA C47H82N7O17P3S + Diphosphate in the cytoplasm. Fatty-acid--CoA ligase (n-C26:0), no gene assigned.
- ATP C10H12N5O13P3 + CoA + Octanoate (n-C8:0) -> AMP C10H12N5O7P + Octanoyl-CoA (n-C8:0CoA) + Diphosphate in the cytoplasm. FACOAL80i, no gene assigned.
- 3 CoA + 3 H2O + 3 NAD+ + Nervonyl coenzyme A + 3 O2 -> 3 Acetyl-CoA + 3 H+ + 3 Hydrogen peroxide + 3 NADH + Octadecenoyl-CoA (n-C18:1CoA) in the peroxisome. Beta oxidation of long chain fatty acid, no gene assigned.
- CoA + H2O + NAD+ + O2 + Tetracosatetraenoyl coenzyme A -> Acetyl-CoA + Adrenyl coenzyme A + H+ + Hydrogen peroxide + NADH in the peroxisome. Beta oxidation of long chain fatty acid, no gene assigned.
- Adrenyl coenzyme A + H+ + NADH + O2 -> Docosa-4,7,10,13,16-pentaenoyl coenzyme A + 2 H2O + NAD+ in the peroxisome. Fatty acyl-CoA desaturase (n-C22:4CoA -> n-C22:5CoA), no gene assigned.
- 2 CoA + Docosa-4,7,10,13,16-pentaenoyl coenzyme A + 2 H2O + 2 NAD+ -> 2 Acetyl-CoA + 2 H+ + Gamma-linolenoyl-CoA + 2 NADH in the peroxisome. Beta oxidation of long chain fatty acid, no gene assigned.
- 5 CoA + 5 H2O + Gamma-linolenoyl-CoA + 5 NAD+ + 2 O2 -> 5 Acetyl-CoA + 5 H+ + 2 Hydrogen peroxide + 5 NADH + Octanoyl-CoA (n-C8:0CoA) in the peroxisome. Beta oxidation of long chain fatty acid, no gene assigned.
- CoA + Docosa-4,7,10,13,16-pentaenoyl coenzyme A + H2O + NAD+ + O2 -> Acetyl-CoA + H+ + Hydrogen peroxide + NADH + Timnodonyl coenzyme A in the peroxisome. Beta oxidation of long chain fatty acid, no gene assigned.
- CoA + H2O + NAD+ + Timnodonyl coenzyme A -> Acetyl-CoA + H+ + NADH + Stearidonyl coenzyme A in the peroxisome. Beta oxidation of long chain fatty acid, no gene assigned.
- 5 CoA + 5 H2O + 5 NAD+ + O2 + Stearidonyl coenzyme A -> 5 Acetyl-CoA + 5 H+ + Hydrogen peroxide + 5 NADH + Octanoyl-CoA (n-C8:0CoA) in the peroxisome. Beta oxidation of long chain fatty acid, no gene assigned.
- Adrenyl coenzyme A + CoA + H2O + NAD+ + O2 -> Acetyl-CoA + C20:4-CoA + H+ + Hydrogen peroxide + NADH in the peroxisome. Beta oxidation of long chain fatty acid, no gene assigned.
- Adrenyl coenzyme A + H2O -> Adrenic acid + CoA + H+ in the peroxisome. Peroxisomal acyl-CoA thioesterase (EC 3.1.2.-), no gene assigned.
- CoA + H2O + NAD+ + O2 + Tetracosapentaenoyl coenzyme A, n-3 -> Acetyl-CoA + Clupanodonyl CoA + H+ + Hydrogen peroxide + NADH in the peroxisome. Beta oxidation of long chain fatty acid, no gene assigned.
- Clupanodonyl CoA + H+ + NADH + O2 -> Cervonyl coenzyme A + 2 H2O + NAD+ in the peroxisome. Fatty acyl-CoA desaturase (n-C22:5CoA -> n-C22:6CoA), no gene assigned.
- Cervonyl coenzyme A + CoA + H2O + NAD+ -> Acetyl-CoA + H+ + NADH + Timnodonyl coenzyme A in the peroxisome. Beta oxidation of long chain fatty acid, no gene assigned.
- CoA + H2O + NAD+ + O2 + Tetracosapentaenoyl coenzyme A, n-6 -> Acetyl-CoA + Docosa-4,7,10,13,16-pentaenoyl coenzyme A + H+ + Hydrogen peroxide + NADH in the peroxisome. Beta oxidation of long chain fatty acid, no gene assigned.
- CoA + H2O + NAD+ + O2 + Tetracosahexaenoyl coenzyme A -> Acetyl-CoA + Cervonyl coenzyme A + H+ + Hydrogen peroxide + NADH in the peroxisome. Beta oxidation of long chain fatty acid, no gene assigned.
- CoA + H2O + Hexacosanoyl CoA n C260CoA C47H82N7O17P3S + NAD+ + O2 -> Acetyl-CoA + H+ + Hydrogen peroxide + Lignocericyl coenzyme A + NADH in the peroxisome. Beta oxidation of long chain fatty acid, no gene assigned.
- 2 CoA + 2 H2O + Lignocericyl coenzyme A + 2 NAD+ + 2 O2 -> 2 Acetyl-CoA + Arachidyl coenzyme A + 2 H+ + 2 Hydrogen peroxide + 2 NADH in the peroxisome. Beta oxidation of long chain fatty acid, no gene assigned.
- Arachidyl coenzyme A + CoA + H2O + NAD+ + O2 -> Acetyl-CoA + H+ + Hydrogen peroxide + NADH + Stearoyl-CoA (n-C18:0CoA) in the peroxisome. Beta oxidation of long chain fatty acid, no gene assigned.
- CoA + H2O + NAD+ + O2 + Stearoyl-CoA (n-C18:0CoA) -> Acetyl-CoA + H+ + Hydrogen peroxide + NADH + Palmitoyl-CoA (n-C16:0CoA) in the peroxisome. Beta oxidation of long chain fatty acid, no gene assigned.
- Fe2+ + Protoporphyrin -> 2 H+ + Protoheme C34H30FeN4O4 in the mitochondrion. Ferrochelatase  mitochondrial (EC 4.99.1.1), no gene assigned.
- ATP C10H12N5O13P3 + fuc-L -> ADP C10H12N5O10P2 + fuc1p-L + H+ in the cytoplasm. Fucokinase (EC 2.7.1.52), no gene assigned.
- Folate + NADPH -> 7,8-Dihydrofolate + NADP+ in the cytoplasm. Folate reductase (EC 1.5.1.3), no gene assigned.
- 5-Formyltetrahydrofolate + ATP C10H12N5O13P3 -> ADP C10H12N5O10P2 + 5,10-Methenyltetrahydrofolate + Phosphate in the cytoplasm. 5 formethyltetrahydrofolate cyclo ligase (EC 6.3.3.2), no gene assigned.
- ATP C10H12N5O13P3 + Formate + 5,6,7,8-Tetrahydrofolate -> 10-Formyltetrahydrofolate + ADP C10H12N5O10P2 + Phosphate in the mitochondrion. FTHFLm, no gene assigned.
- H2O + 5,10-Methenyltetrahydrofolate <-> 10-Formyltetrahydrofolate + H+ in the mitochondrion. Methenyltetrahydrifikate cyclohydrolase  mitochondrial (EC 1.5.1.15, 3.5.4.9), no gene assigned.
- H2O + Keratan sulfate I -> fuc-L + Keratan sulfate I, degradation product 1 in the extracellular. Alpha-fucosidase, extracellular, no gene assigned.
- H2O + Keratan sulfate I -> fuc-L + Keratan sulfate I, degradation product 1 in the lysosome. Alpha-fucosidase, lysosomal, no gene assigned.
- H2O + Keratan sulfate I, degradation product 1 -> Asn-X-Ser/Thr + Keratan sulfate I, degradation product 2 in the lysosome. Glycosylasparaginase, lysosomal, no gene assigned.
- H2O + PA6 -> fuc-L + De-Fuc form of PA6 in the extracellular. Alpha-fucosidase, extracellular, no gene assigned.
- H2O + PA6 -> fuc-L + De-Fuc form of PA6 in the lysosome. Alpha-fucosidase, lysosomal, no gene assigned.
- H2O + De-Fuc form of PA6 -> Asn-X-Ser/Thr + De-Fuc form of PA6 (w/o peptide linkage) in the lysosome. Glycosylasparaginase, lysosomal, no gene assigned.
- Galactosylgloboside (homo sapiens) + GDP-L-fucose -> Fucosyl galactosylgloboside (homo sapiens) + GDP C10H12N5O11P2 + H+ in the Golgi. Galactoside 2-alpha-L-fucosyltransferase 1, no gene assigned.
- Lc4Cer + GDP-L-fucose -> Type IH glycolipid + GDP C10H12N5O11P2 + H+ in the Golgi. Galactoside 2-alpha-L-fucosyltransferase 1 (EC 2.4.1.69), no gene assigned.
- Type IH glycolipid + UDP-N-acetyl-D-galactosamine -> Type IA glycolipid + H+ + UDP C9H11N2O12P2 in the Golgi. ABO blood group (transferase A, alpha 1-3-N-acetylgalactosaminyltransferase; transferase B, alpha 1-3-galactosyltransferase), no gene assigned.
- Type IA glycolipid + GDP-L-fucose -> (Gal)2 (GalNAc)1 (Glc)1 (GlcNAc)1 (LFuc)2 (Cer)1 + GDP C10H12N5O11P2 + H+ in the Golgi. Fucosyltransferase 3 (galactoside 3(4)-L-fucosyltransferase, Lewis blood group included) 1, no gene assigned.
- Type IH glycolipid + UDPgalactose -> Type IB glycolipid + H+ + UDP C9H11N2O12P2 in the Golgi. ABO blood group (transferase A, alpha 1-3-N-acetylgalactosaminyltransferase; transferase B, alpha 1-3-galactosyltransferase), no gene assigned.
- Type IB glycolipid + GDP-L-fucose -> (Gal)3 (Glc)1 (GlcNAc)1 (LFuc)2 (Cer)1 + GDP C10H12N5O11P2 + H+ in the Golgi. Fucosyltransferase 3 (galactoside 3(4)-L-fucosyltransferase, Lewis blood group included) 1, no gene assigned.
- Type IH glycolipid + GDP-L-fucose -> Leb glycolipid + GDP C10H12N5O11P2 + H+ in the Golgi. Fucosyltransferase 3 (galactoside 3(4)-L-fucosyltransferase, Lewis blood group included) 1, no gene assigned.
- Lactoneotetraosylceramide + GDP-L-fucose -> Type IIH glycolipid + GDP C10H12N5O11P2 + H+ in the Golgi. Galactoside 2-alpha-L-fucosyltransferase 1, no gene assigned.
- Type IIH glycolipid + UDPgalactose -> (Gal)3 (Glc)1 (GlcNAc)1 (LFuc)1 (Cer)1 + H+ + UDP C9H11N2O12P2 in the Golgi. ABO blood group (transferase A, alpha 1-3-N-acetylgalactosaminyltransferase; transferase B, alpha 1-3-galactosyltransferase), no gene assigned.
- Type IIH glycolipid + UDP-N-acetyl-D-galactosamine -> (Gal)2 (GalNAc)1 (Glc)1 (GlcNAc)1 (LFuc)1 (Cer)1 + H+ + UDP C9H11N2O12P2 in the Golgi. ABO blood group (transferase A, alpha 1-3-N-acetylgalactosaminyltransferase; transferase B, alpha 1-3-galactosyltransferase), no gene assigned.
- Type IIH glycolipid + GDP-L-fucose -> Ley glycolipid + GDP C10H12N5O11P2 + H+ in the Golgi. Alpha-(1,3)-fucosyltransferase, no gene assigned.
- (Gal)3 (GalNAc)1 (Glc)1 (GlcNAc)1 (LFuc)1 (Cer)1 + GDP-L-fucose -> Type IIIH glycolipid + GDP C10H12N5O11P2 + H+ in the Golgi. Galactoside 2-alpha-L-fucosyltransferase 1, no gene assigned.
- Type IIIH glycolipid + UDP-N-acetyl-D-galactosamine -> Type IIIA glycolipid + H+ + UDP C9H11N2O12P2 in the Golgi. ABO blood group (transferase A, alpha 1-3-N-acetylgalactosaminyltransferase; transferase B, alpha 1-3-galactosyltransferase), no gene assigned.
- I-antigen + GDP-L-fucose -> VI2Fuc-nLc6 + GDP C10H12N5O11P2 + H+ in the Golgi. Galactoside 2-alpha-L-fucosyltransferase 1, no gene assigned.
- VI2Fuc-nLc6 + UDP-N-acetyl-D-galactosamine -> (Gal)3 (GalNAc)1 (Glc)1 (GlcNAc)2 (LFuc)1 (Cer)1 + H+ + UDP C9H11N2O12P2 in the Golgi. ABO blood group (transferase A, alpha 1-3-N-acetylgalactosaminyltransferase; transferase B, alpha 1-3-galactosyltransferase), no gene assigned.
- VI2Fuc-nLc6 + UDPgalactose -> (Gal)4 (Glc)1 (GlcNAc)2 (LFuc)1 (Cer)1 + H+ + UDP C9H11N2O12P2 in the Golgi. ABO blood group (transferase A, alpha 1-3-N-acetylgalactosaminyltransferase; transferase B, alpha 1-3-galactosyltransferase), no gene assigned.
- VI2Fuc-nLc6 + GDP-L-fucose -> (Gal)3 (Glc)1 (GlcNAc)2 (LFuc)2 (Cer)1 + GDP C10H12N5O11P2 + H+ in the Golgi. Alpha-(1,3)-fucosyltransferase, no gene assigned.
- (Gal)3 (Glc)1 (GlcNAc)2 (LFuc)2 (Cer)1 + GDP-L-fucose -> (Gal)3 (Glc)1 (GlcNAc)2 (LFuc)3 (Cer)1 + GDP C10H12N5O11P2 + H+ in the Golgi. Alpha-(1,3)-fucosyltransferase, no gene assigned.
- (Gal)4 (GalNAc)1 (Glc)1 (GlcNAc)2 (LFuc)1 (Cer)1 + GDP-L-fucose -> (Gal)4 (GalNAc)1 (Glc)1 (GlcNAc)2 (LFuc)2 (Cer)1 + GDP C10H12N5O11P2 + H+ in the Golgi. Galactoside 2-alpha-L-fucosyltransferase 1, no gene assigned.
- (Gal)4 (GalNAc)1 (Glc)1 (GlcNAc)2 (LFuc)2 (Cer)1 + UDP-N-acetyl-D-galactosamine -> Type IIIAb + H+ + UDP C9H11N2O12P2 in the Golgi. ABO blood group (transferase A, alpha 1-3-N-acetylgalactosaminyltransferase; transferase B, alpha 1-3-galactosyltransferase), no gene assigned.
- I-antigen + 2 GDP-L-fucose -> (Gal)4 (Glc)1 (GlcNAc)3 (LFuc)2 (Cer)1 + 2 GDP C10H12N5O11P2 + 2 H+ in the Golgi. Galactoside 2-alpha-L-fucosyltransferase 1, no gene assigned.
- (Gal)4 (Glc)1 (GlcNAc)3 (LFuc)2 (Cer)1 + 2 UDPgalactose -> (Gal)6 (Glc)1 (GlcNAc)3 (LFuc)2 (Cer)1 + 2 H+ + 2 UDP C9H11N2O12P2 in the Golgi. ABO blood group (transferase A, alpha 1-3-N-acetylgalactosaminyltransferase; transferase B, alpha 1-3-galactosyltransferase), no gene assigned.
- Lc4Cer + GDP-L-fucose -> Lea glycolipid + GDP C10H12N5O11P2 + H+ in the Golgi. Fucosyltransferase 3 (galactoside 3(4)-L-fucosyltransferase, Lewis blood group included) 1, no gene assigned.
- Lactoneotetraosylceramide + GDP-L-fucose -> Lacto-N-fucopentaosyl III ceramide + GDP C10H12N5O11P2 + H+ in the Golgi. Alpha-(1,3)-fucosyltransferase, no gene assigned.
- I-antigen + GDP-L-fucose -> V3Fuc-nLc6Cer + GDP C10H12N5O11P2 + H+ in the Golgi. Alpha-(1,3)-fucosyltransferase, no gene assigned.
- V3Fuc-nLc6Cer + GDP-L-fucose -> V3Fuc,III3Fuc-nLc6Cer + GDP C10H12N5O11P2 + H+ in the Golgi. Alpha-(1,3)-fucosyltransferase, no gene assigned.
- I-antigen + GDP-L-fucose -> III3Fuc-nLc6Cer + GDP C10H12N5O11P2 + H+ in the Golgi. Alpha-(1,3)-fucosyltransferase, no gene assigned.
- NLc8Cer + GDP-L-fucose -> (Gal)4 (Glc)1 (GlcNAc)3 (LFuc)1 (Cer)1 + GDP C10H12N5O11P2 + H+ in the Golgi. Alpha-(1,3)-fucosyltransferase, no gene assigned.
- (Gal)4 (Glc)1 (GlcNAc)3 (LFuc)1 (Cer)1 + GDP-L-fucose -> (Gal)4 (Glc)1 (GlcNAc)3 (LFuc)2 (Cer)1 + GDP C10H12N5O11P2 + H+ in the Golgi. Alpha-(1,3)-fucosyltransferase, no gene assigned.
- (Gal)4 (Glc)1 (GlcNAc)3 (LFuc)2 (Cer)1 + GDP-L-fucose -> (Gal)4 (Glc)1 (GlcNAc)3 (LFuc)3 (Cer)1 + GDP C10H12N5O11P2 + H+ in the Golgi. Alpha-(1,3)-fucosyltransferase, no gene assigned.
- Core4 g + 2 UDPgalactose -> 2 H+ + Keratan sulfate II biosynthesis, precursor 1 + 2 UDP C9H11N2O12P2 in the Golgi. Beta-N-acetylglucosaminylglycopeptide beta-1,4-galactosyltransferase, Golgi, no gene assigned.
- CMP-N-acetylneuraminate + Keratan sulfate II biosynthesis, precursor 1 -> CMP C9H12N3O8P + H+ + Keratan sulfate II boisynthesis, precursor 2 in the Golgi. Beta-galactoside alpha-2,3-sialyltransferase, no gene assigned.
- Keratan sulfate II boisynthesis, precursor 2 + UDP-N-acetyl-D-glucosamine -> H+ + Keratan sulfate II biosynthesis, precursor 3 + UDP C9H11N2O12P2 in the Golgi. N-acetyllactosaminide beta-1,3-N-acetylglucosaminyltransferase, Golgi apparatus, no gene assigned.
- Keratan sulfate II biosynthesis, precursor 3 + UDPgalactose -> H+ + Keratan sulfate II biosynthesis, precursor 4 + UDP C9H11N2O12P2 in the Golgi. Beta-N-acetylglucosaminylglycopeptide beta-1,4-galactosyltransferase, Golgi, no gene assigned.
- Keratan sulfate II biosynthesis, precursor 4 + UDP-N-acetyl-D-glucosamine -> H+ + Keratan sulfate II biosynthesis, precursor 5 + UDP C9H11N2O12P2 in the Golgi. N-acetyllactosaminide beta-1,3-N-acetylglucosaminyltransferase, Golgi apparatus, no gene assigned.
- Keratan sulfate II biosynthesis, precursor 5 + 3'-Phosphoadenylyl sulfate -> H+ + Keratan sulfate II biosynthesis, precursor 6 + Adenosine 3',5'-bisphosphate in the Golgi. Galactose/N-acetylglucosamine 6-O-sulfotransferase, Golgi apparatus, no gene assigned.
- Keratan sulfate II biosynthesis, precursor 6 + UDPgalactose -> H+ + Keratan sulfate II biosynthesis, precursor 7 + UDP C9H11N2O12P2 in the Golgi. Beta-N-acetylglucosaminylglycopeptide beta-1,4-galactosyltransferase, Golgi, no gene assigned.
- Keratan sulfate II biosynthesis, precursor 7 + UDP-N-acetyl-D-glucosamine -> H+ + Keratan sulfate II biosynthesis, precursor 8 + UDP C9H11N2O12P2 in the Golgi. N-acetyllactosaminide beta-1,3-N-acetylglucosaminyltransferase, Golgi apparatus, no gene assigned.
- Keratan sulfate II biosynthesis, precursor 8 + 3'-Phosphoadenylyl sulfate -> H+ + Keratan sulfate II biosynthesis, precursor 9 + Adenosine 3',5'-bisphosphate in the Golgi. Galactose/N-acetylglucosamine 6-O-sulfotransferase, Golgi apparatus, no gene assigned.
- Keratan sulfate II biosynthesis, precursor 9 + UDPgalactose -> H+ + Keratan sulfate II biosynthesis, precursor 10 + UDP C9H11N2O12P2 in the Golgi. Beta-N-acetylglucosaminylglycopeptide beta-1,4-galactosyltransferase, Golgi, no gene assigned.
- Keratan sulfate II biosynthesis, precursor 10 + 3'-Phosphoadenylyl sulfate -> H+ + Keratan sulfate II (core 4-linked) + Adenosine 3',5'-bisphosphate in the Golgi. Galactose/N-acetylglucosamine 6-O-sulfotransferase, Golgi apparatus, no gene assigned.
- L-Glutamate 5-semialdehyde -> 1-Pyrroline-5-carboxylate + H+ + H2O in the cytoplasm. L-glutamate 5-semialdehyde dehydratase (spontaneous), no gene assigned.
- 1-Pyrroline-5-carboxylate + 2 H+ + NADPH -> NADP+ + pro-L in the cytoplasm. Pyrroline-5-carboxylate reductase (EC 1.5.1.2), no gene assigned.
- NAD+ + pro-L -> 1-Pyrroline-5-carboxylate + 2 H+ + NADH in the cytoplasm. Proline oxidase  L proline  NAD (EC 1.5.1.2, 1.5.99.8), no gene assigned.
- 1-Pyrroline-5-carboxylate + 2 H+ + NADH -> NAD+ + pro-L in the cytoplasm. Pyrroline-5-carboxylate reductase(nadh) (EC 1.5.1.2, 1.5.99.8), no gene assigned.
- FAD + pro-L -> 1-Pyrroline-5-carboxylate + FADH2 + H+ in the cytoplasm. Proline dehydrogenase (EC 1.5.-.-, 1.5.99.8), no gene assigned.
- ATP C10H12N5O13P3 + D-Galactose -> ADP C10H12N5O10P2 + Alpha-D-Galactose 1-phosphate + H+ in the cytoplasm. GALK, no gene assigned.
- Ser/Thr + UDP-N-acetyl-D-galactosamine -> Tn antigen g + H+ + UDP C9H11N2O12P2 in the Golgi. GalNAc transferase, Golgi apparatus, no gene assigned.
- Tn antigen g + UDP-N-acetyl-D-glucosamine -> Core6 g + H+ + UDP C9H11N2O12P2 in the Golgi. Core 6 beta-GlcNAc-transferase A, Golgi apparatus, no gene assigned.
- Tn antigen g + UDPgalactose -> T antigen (core 1) + H+ + UDP C9H11N2O12P2 in the Golgi. N-acetylgalactosamine 3-beta-galactosyltransferase, Golgi apparatus (EC 2.4.1.122), no gene assigned.
- T antigen (core 1) + UDP-N-acetyl-D-glucosamine -> Core2 g + H+ + UDP C9H11N2O12P2 in the Golgi. Core 2 acetylglucosaminyltransferase, Golgi apparatus (EC 2.4.1.102), no gene assigned.
- CMP-N-acetylneuraminate + Core2 g -> CMP C9H12N3O8P + H+ + Keratan sulfate II biosynthesis, precursor 1 in the Golgi. Beta-galactoside alpha-2,3-sialyltransferase (core 2), no gene assigned.
- Keratan sulfate II biosynthesis, precursor 1 + UDPgalactose -> H+ + Keratan sulfate II biosynthesis, precursor 2 + UDP C9H11N2O12P2 in the Golgi. Beta-N-acetylglucosaminylglycopeptide beta-1,4-galactosyltransferase, Golgi, no gene assigned.
- Keratan sulfate II biosynthesis, precursor 2 + UDP-N-acetyl-D-glucosamine -> H+ + Keratan sulfate II biosynthesis, precursor 3 + UDP C9H11N2O12P2 in the Golgi. N-acetyllactosaminide beta-1,3-N-acetylglucosaminyltransferase, Golgi apparatus, no gene assigned.